3-Methoxyestra-1,3,5(10)-trien-16beta-ol
KEGG compound C15262
Also called: 16beta-Estradiol-3-methyl ether

Properties
* Formula: C20H28O
* Exact mass: 284.214
* Mol weight: 284.4357

Cross-references
* PubChem: 17396259
* ChEBI: 181361 79764
* NIKKAJI: J2.793.152I
